Fas-associated protein with death domain (FADD) regulates autophagy through promoting the expression of Ras homolog enriched in brain (Rheb) in human breast adenocarcinoma cells
Fas-associated protein with death domain (FADD) regulates autophagy through promoting the expression of Ras homolog enriched in brain (Rheb) in human breast adenocarcinoma cells. Liangqiang He, et al. Oncotarget. 2016 Apr 26;7(17):24572-24584. PMC5029724, F2

A. Top ten most significant pathways predicted by GeneGo pathway analysis. The results were ordered by -log10 of the p value of the hypergeometric distribution. B–D. Pathways related to Rheb-mTORC1 signaling axis within the top ten most significant pathways. Thermometers with blueorred next to symbols show proteins identified in LC-MS/MS detection: red color represents the proteins that increased in FADD knockdown MCF-7 cells compared to control group; blue color represents the decreased proteins.
